Folate biosynthesis in Corynebacterium striatum
Subsystem of iCstr1116FB23 (BioModels MODEL2304270004), a genome-scale metabolic model of Corynebacterium striatum. It holds 10 reactions and 14 genes.

1. 4-amino-4-deoxychorismate synthase (ADCS), EC 2.6.1.85
   Chorismate + L-Glutamine → 4-amino-4-deoxychorismate + L-Glutamate  (default)
   Genes: I6I73_03080

2. 4-aminobenzoate synthase (ADCL), EC 4.1.3.38
   4-amino-4-deoxychorismate → 4-Aminobenzoate + H+ + Pyruvate  (default)
   Genes: I6I73_09795 or I6I73_00835

3. Dihydropteroate synthase (DHPS2), EC 2.5.1.15
   4-Aminobenzoate + 6-hydroxymethyl-dihydropterin pyrophosphate → Dihydropteroate + Diphosphate  (default)
   Genes: I6I73_09475 or I6I73_02760

4. Dihydrofolate synthase (DHFS), EC 6.3.2.12, 6.3.2.17
   ATP + Dihydropteroate + L-Glutamate → ADP + 7,8-Dihydrofolate + H+ + Phosphate  (default)
   Genes: I6I73_10665

5. Dihydrofolate reductase (DHFR), EC 1.5.1.3
   7,8-Dihydrofolate + H+ + NADPH ⇌ NADP+ + 5,6,7,8-Tetrahydrofolate  (default)

6. Dihydroneopterin triphosphate pyrophosphatase (DNTPPA), EC 3.6.1.67
   2-Amino-4-hydroxy-6-(erythro-1,2,3-trihydroxypropyl)dihydropteridine triphosphate + H2O → Dihydroneopterin monophosphate + H+ + Diphosphate  (default)
   Genes: I6I73_07330 or I6I73_07445 or I6I73_11385 or I6I73_01245 or I6I73_02630

7. Dihydroneopterin monophosphate dephosphorylase (DNMPPA), EC 3.6.1.-
   Dihydroneopterin monophosphate + H2O → Dihydroneopterin + Phosphate  (default)
   Genes: I6I73_07445 or I6I73_01245

8. Dihydroneopterin aldolase reversible (DHNPA2r), EC 4.1.2.25
   Dihydroneopterin ⇌ 6-hydroxymethyl dihydropterin + Glycolaldehyde  (default)
   Genes: I6I73_09480

9. 6-hydroxymethyl-dihydropterin pyrophosphokinase (HPPK2), EC 2.7.6.3
   6-hydroxymethyl dihydropterin + ATP → 6-hydroxymethyl-dihydropterin pyrophosphate + AMP + H+  (default)
   Genes: I6I73_09485

10. GTP cyclohydrolase II (25drapp) (GTPCII2), EC 3.5.4.25
   GTP + 3 H2O → 2,5-Diamino-6-(ribosylamino)-4-(3H)-pyrimidinone 5'-phosphate + Formate + 2 H+ + Diphosphate  (default)
   Genes: I6I73_01720